A KEGG organism pathway
Organism: Homo sapiens (human) (Eukaryotes > Animals > Mammals > Primates)

[Interactions and regulation]
- LAMC3 group (LAMC3, LAMB4, LAMA1, LAMA2, LAMA3, LAMA4, LAMA5, LAMB1, LAMB2, LAMB3, LAMC1, LAMC2) activates the complex of ITGB1 + ITGA3.
- VCAM1 activates the complex of ITGA9 + ITGB1.
- FN1 activates the complex of ITGB1 + ITGA5.
- FN1 activates the complex of ITGAV + ITGB1.
- COL1A1 group (COL1A1, COL1A2, COL2A1, COL4A1, COL4A2, COL4A3, COL4A4, COL4A5, COL4A6, COL6A1, COL6A2, COL6A3, COL9A1, COL9A2, COL9A3, COL6A6, COL6A5) activates the complex of ITGB1 + ITGA1.
- LAMC3 group activates the complex of ITGB1 + ITGA1.
- COL1A1 group activates the complex of ITGA2 + ITGB1.
- LAMC3 group activates the complex of ITGA2 + ITGB1.
- CHAD activates the complex of ITGA2 + ITGB1.
- RELN activates the complex of ITGB1 + ITGA3.
- COMP group (COMP, THBS1, THBS2, THBS3, THBS4) activates the complex of ITGB1 + ITGA3.
- LAMC3 group activates the complex of ITGB1 + ITGA6.
- SPP1 activates the complex of ITGA9 + ITGB1.
- TNC group (TNC, TNN, TNR, TNXB) activates the complex of ITGA9 + ITGB1.
- VCAM1 activates the complex of ITGB1 + ITGA4.
- ICAM4 activates the complex of ITGB1 + ITGA4.
- MADCAM1 activates the complex of ITGB1 + ITGA4.
- CDH1 activates the complex of ITGAE + ITGB7.
- ICAM1 group (ICAM1, ICAM2, ICAM3, ICAM4) activates the complex of ITGAL + ITGB2.
- C3 activates the complex of ITGAM + ITGB2.
- ICAM1/ICAM4 activates the complex of ITGAM + ITGB2.
- FGA/FGB/FGG activates the complex of ITGAM + ITGB2.
- FN1 activates the complex of ITGA8 + ITGB1.
- VTN activates the complex of ITGA8 + ITGB1.
- TNC group activates the complex of ITGA8 + ITGB1.
- FBN1 activates the complex of ITGB1 + ITGA5.
- DSPP activates the complex of ITGB1 + ITGA5.
- SPP1 activates the complex of ITGB1 + ITGA5.
- COMP group activates the complex of ITGB1 + ITGA5.
- SPP1 activates the complex of ITGAV + ITGB1.
- VTN activates the complex of ITGAV + ITGB1.
- VTN activates the complex of ITGAV + ITGB3.
- FN1 activates the complex of ITGAV + ITGB3.
- VWF activates the complex of ITGAV + ITGB3.
- SPP1 activates the complex of ITGAV + ITGB3.
- COL1A1 group activates the complex of ITGA10 + ITGB1.
- COL1A1 group activates the complex of ITGA11 + ITGB1.
- LAMC3 group activates the complex of ITGB1 + ITGA7.
- LAMC3 group activates the complex of ITGA6 + ITGB4.
- FN1 activates the complex of ITGA4 + ITGB7.
- FN1 activates the complex of ITGB1 + ITGA4.
- SPP1 activates the complex of ITGB1 + ITGA4.
- COMP group activates the complex of ITGB1 + ITGA4.
- MADCAM1 activates the complex of ITGA4 + ITGB7.
- VCAM1 activates the complex of ITGA4 + ITGB7.
- C3 activates the complex of ITGAX + ITGB2.
- ICAM1/ICAM4 activates the complex of ITGAX + ITGB2.
- FGA/FGB/FGG activates the complex of ITGAX + ITGB2.
- ICAM3 activates the complex of ITGAD + ITGB2.
- VCAM1 activates the complex of ITGAD + ITGB2.
- FGA/FGB/FGG activates the complex of ITGAD + ITGB2.
- The complex of NPNT + FREM1/FREM2 + FRAS1 activates the complex of ITGA8 + ITGB1.
- FN1 activates the complex of ITGA2B + ITGB3.
- VWF activates the complex of ITGA2B + ITGB3.
- COMP group activates the complex of ITGA2B + ITGB3.
- FGA/FGB/FGG activates the complex of ITGA2B + ITGB3.
- COMP group activates the complex of ITGAV + ITGB3.
- VTN activates the complex of ITGAV + ITGB5.
- IBSP activates the complex of ITGAV + ITGB5.
- SPP1 activates the complex of ITGAV + ITGB5.
- DMP1 activates the complex of ITGAV + ITGB3.
- FGA/FGB/FGG activates the complex of ITGAV + ITGB3.
- TGFB1 activates the complex of ITGAV + ITGB5.
- SPP1 activates the complex of ITGA4 + ITGB7.
- FN1 activates the complex of ITGAD + ITGB2.
- VTN activates the complex of ITGA2B + ITGB3.
- FN1 activates the complex of ITGB6 + ITGAV.
- TNC group activates the complex of ITGB6 + ITGAV.
- FN1 activates the complex of ITGB8 + ITGAV.
- DSPP activates the complex of ITGB6 + ITGAV.
- TGFB1 activates the complex of ITGB6 + ITGAV.
- TGFB1 activates the complex of ITGB8 + ITGAV.
- CHAD group (LAMC3, CHAD, COL1A1, COL1A2, COL2A1, COL4A1, COL4A2, COL4A3, COL4A4, COL4A5, COL4A6, COL6A1, COL6A2, COL6A3, COL9A1, COL9A2, COL9A3, COMP, COL6A6, FREM1, DMP1, DSPP, FBN1, FGA, FGB, FGG, LAMB4, FN1, NPNT, COL6A5, LAMA1, TNC, IBSP, ICAM1, ICAM2, ICAM3, ICAM4, FREM2, LAMA2, LAMA3, LAMA4, LAMA5, LAMB1, LAMB2, LAMB3, LAMC1, LAMC2, RELN, TNN, SPP1, TGFB1, THBS1, THBS2, THBS3, THBS4, TNR, TNXB, C3, VCAM1, VTN, VWF, FRAS1, MADCAM1, CDH1) activates the complex of ITGB1 group (ITGB1, ITGB2, ITGB3, ITGB4, ITGB5, ITGB6, ITGB7, ITGB8) + ITGA11 group (ITGA11, ITGA6, ITGA1, ITGA2, ITGA2B, ITGA3, ITGA4, ITGA5, ITGA7, ITGA9, ITGAD, ITGAE, ITGAL, ITGAM, ITGAV, ITGAX, ITGA10, ITGA8).
- The complex of ITGB1 group + ITGA11 group activates FLNA/FLNB, TLN1/TLN2, VCL, PXN, ACTN4/ACTN1, FERMT2/FERMT1/FERMT3, the complex of PARVB/PARVA/PARVG + LIMS1/LIMS2 + ILK, PTK2 and SRC.
- PXN activates ACTB/ACTG1.
- VCL activates ACTB/ACTG1.
- TLN1/TLN2 activates ACTB/ACTG1.
- FLNA/FLNB activates ACTB/ACTG1.
- The complex of PARVB/PARVA/PARVG + LIMS1/LIMS2 + ILK activates ACTB/ACTG1 and ARHGEF6.
- ARHGEF6 activates RAC1/RAC2/RAC3 and CDC42.
- CDC42 indirectly activates ACTB/ACTG1.
- RAC1/RAC2/RAC3 indirectly activates ACTB/ACTG1.
- ACTN4/ACTN1 activates ACTB/ACTG1.
- SRC activates PIK3CA group (PIK3CA, PIK3CB, PIK3CD, PIK3R1, PIK3R2, PIK3R3, P3R3URF-PIK3R3).
- PIK3CA group indirectly activates AKT3/AKT1/AKT2.
- AKT3/AKT1/AKT2 activates MTOR by phosphorylation.
- PTK2 activates PIK3CA group.
- ILK inhibits GSK3B by phosphorylation.
- ILK activates AKT3/AKT1/AKT2 by phosphorylation.
- GSK3B inhibits CTNNB1 by phosphorylation.
- CTNNB1 indirectly activates CCND1/CCND2/CCND3.
- EGF group (EGF, VEGFD, HGF, IGF1, PDGFA, PDGFB, PGF, PDGFC, VEGFA, VEGFB, VEGFC, PDGFD) activates EGFR group (EGFR, ERBB2, FLT1, FLT4, IGF1R, KDR, MET, PDGFRA, PDGFRB).
- EGFR group binds NCK2.
- NCK2 binds LIMS1/LIMS2.

[Genes]
- AKT3 (10000): AKT serine/threonine kinase 3 [K04456; EC 2.7.11.1]
- LAMC3 (10319): laminin subunit gamma 3 [K06247]
- FERMT2 (10979): FERM domain containing kindlin 2 [K17083]
- CHAD (1101): chondroadherin [K06248]
- P3R3URF-PIK3R3 (110117499): P3R3URF-PIK3R3 readthrough [K02649]
- COL1A1 (1277): collagen type I alpha 1 chain [K06236]
- COL1A2 (1278): collagen type I alpha 2 chain [K06236]
- COL2A1 (1280): collagen type II alpha 1 chain [K06236, K19719]
- COL4A1 (1282): collagen type IV alpha 1 chain [K06237]
- COL4A2 (1284): collagen type IV alpha 2 chain [K06237]
- COL4A3 (1285): collagen type IV alpha 3 chain [K06237]
- COL4A4 (1286): collagen type IV alpha 4 chain [K06237]
- COL4A5 (1287): collagen type IV alpha 5 chain [K06237]
- COL4A6 (1288): collagen type IV alpha 6 chain [K06237]
- COL6A1 (1291): collagen type VI alpha 1 chain [K06238]
- COL6A2 (1292): collagen type VI alpha 2 chain [K06238]
- COL6A3 (1293): collagen type VI alpha 3 chain [K06238]
- COL9A1 (1297): collagen type IX alpha 1 chain [K08131]
- COL9A2 (1298): collagen type IX alpha 2 chain [K08131]
- COL9A3 (1299): collagen type IX alpha 3 chain [K08131]
- COMP (1311): cartilage oligomeric matrix protein [K04659]
- COL6A6 (131873): collagen type VI alpha 6 chain [K06238]
- CTNNB1 (1499): catenin beta 1 [K02105]
- FREM1 (158326): FRAS1 related extracellular matrix 1 [K23380]
- DMP1 (1758): dentin matrix acidic phosphoprotein 1 [K23328]
- DSPP (1834): dentin sialophosphoprotein [K23573]
- EGF (1950): epidermal growth factor [K04357]
- EGFR (1956): epidermal growth factor receptor [K04361; EC 2.7.10.1]
- ERBB2 (2064): erb-b2 receptor tyrosine kinase 2 [K05083; EC 2.7.10.1]
- AKT1 (207): AKT serine/threonine kinase 1 [K04456; EC 2.7.11.1]
- AKT2 (208): AKT serine/threonine kinase 2 [K04456; EC 2.7.11.1]
- FBN1 (2200): fibrillin 1 [K06825]
- FGA (2243): fibrinogen alpha chain [K03903]
- FGB (2244): fibrinogen beta chain [K03904]
- FGG (2266): fibrinogen gamma chain [K03905]
- VEGFD (2277): vascular endothelial growth factor D [K05449]
- LAMB4 (22798): laminin subunit beta 4 [K06245]
- ITGA11 (22801): integrin subunit alpha 11 [K06587]
- FLNA (2316): filamin A [K04437]
- FLNB (2317): filamin B [K04437, K27392]
- FLT1 (2321): fms related receptor tyrosine kinase 1 [K05096; EC 2.7.10.1]
- FLT4 (2324): fms related receptor tyrosine kinase 4 [K05097; EC 2.7.10.1]
- FN1 (2335): fibronectin 1 [K05717]
- MTOR (2475): mechanistic target of rapamycin kinase [K07203; EC 2.7.11.1]
- NPNT (255743): nephronectin [K06824]
- COL6A5 (256076): collagen type VI alpha 5 chain [K06238]
- LAMA1 (284217): laminin subunit alpha 1 [K05637]
- GSK3B (2932): glycogen synthase kinase 3 beta [K03083; EC 2.7.11.26]
- PARVB (29780): parvin beta [K06275]
- HGF (3082): hepatocyte growth factor [K05460]
- TNC (3371): tenascin C [K06252]
- IBSP (3381): integrin binding sialoprotein [K06253]
- ICAM1 (3383): intercellular adhesion molecule 1 [K06490]
- ICAM2 (3384): intercellular adhesion molecule 2 [K06523]
- ICAM3 (3385): intercellular adhesion molecule 3 [K06486]
- ICAM4 (3386): intercellular adhesion molecule 4 (Landsteiner-Wiener blood group) [K06581]
- FREM2 (341640): FRAS1 related extracellular matrix 2 [K23380]
- IGF1 (3479): insulin like growth factor 1 [K05459]
- IGF1R (3480): insulin like growth factor 1 receptor [K05087; EC 2.7.10.1]
- ILK (3611): integrin linked kinase [K06272; EC 2.7.11.1]
- ITGA6 (3655): integrin subunit alpha 6 [K06485]
- ITGA1 (3672): integrin subunit alpha 1 [K06480]
- ITGA2 (3673): integrin subunit alpha 2 [K06481]
- ITGA2B (3674): integrin subunit alpha 2b [K06476]
- ITGA3 (3675): integrin subunit alpha 3 [K06482]
- ITGA4 (3676): integrin subunit alpha 4 [K06483]
- ITGA5 (3678): integrin subunit alpha 5 [K06484]
- ITGA7 (3679): integrin subunit alpha 7 [K06583]
- ITGA9 (3680): integrin subunit alpha 9 [K06585]
- ITGAD (3681): integrin subunit alpha D [K06594]
- ITGAE (3682): integrin subunit alpha E [K06524]
- ITGAL (3683): integrin subunit alpha L [K05718]
- ITGAM (3684): integrin subunit alpha M [K06461]
- ITGAV (3685): integrin subunit alpha V [K06487]
- ITGAX (3687): integrin subunit alpha X [K06462]
- ITGB1 (3688): integrin subunit beta 1 [K05719]
- ITGB2 (3689): integrin subunit beta 2 [K06464]
- ITGB3 (3690): integrin subunit beta 3 [K06493]
- ITGB4 (3691): integrin subunit beta 4 [K06525]
- ITGB5 (3693): integrin subunit beta 5 [K06588]
- ITGB6 (3694): integrin subunit beta 6 [K06589]
- ITGB7 (3695): integrin subunit beta 7 [K06590]
- ITGB8 (3696): integrin subunit beta 8 [K06591]
- KDR (3791): kinase insert domain receptor [K05098; EC 2.7.10.1]
- LAMA2 (3908): laminin subunit alpha 2 [K05637]
- LAMA3 (3909): laminin subunit alpha 3 [K06240]
- LAMA4 (3910): laminin subunit alpha 4 [K06241]
- LAMA5 (3911): laminin subunit alpha 5 [K06240]
- LAMB1 (3912): laminin subunit beta 1 [K05636]
- LAMB2 (3913): laminin subunit beta 2 [K06243]
- LAMB3 (3914): laminin subunit beta 3 [K06244]
- LAMC1 (3915): laminin subunit gamma 1 [K05635]
- LAMC2 (3918): laminin subunit gamma 2 [K06246]
- LIMS1 (3987): LIM zinc finger domain containing 1 [K23354]
- MET (4233): MET proto-oncogene, receptor tyrosine kinase [K05099; EC 2.7.10.1]
- PDGFA (5154): platelet derived growth factor subunit A [K04359]
- PDGFB (5155): platelet derived growth factor subunit B [K04359, K17386]
- PDGFRA (5156): platelet derived growth factor receptor alpha [K04363; EC 2.7.10.1]
- PDGFRB (5159): platelet derived growth factor receptor beta [K05089; EC 2.7.10.1]
- PGF (5228): placental growth factor [K16859]
- PIK3CA (5290): phosphatidylinositol-4,5-bisphosphate 3-kinase catalytic subunit alpha [K00922; EC 2.7.1.153]
- PIK3CB (5291): phosphatidylinositol-4,5-bisphosphate 3-kinase catalytic subunit beta [K00922; EC 2.7.1.153]
- PIK3CD (5293): phosphatidylinositol-4,5-bisphosphate 3-kinase catalytic subunit delta [K00922; EC 2.7.1.153]
- PIK3R1 (5295): phosphoinositide-3-kinase regulatory subunit 1 [K02649]
- PIK3R2 (5296): phosphoinositide-3-kinase regulatory subunit 2 [K02649]
- FERMT1 (55612): FERM domain containing kindlin 1 [K17082]
- LIMS2 (55679): LIM zinc finger domain containing 2 [K23354]
- PARVA (55742): parvin alpha [K06275]
- PDGFC (56034): platelet derived growth factor C [K05450]
- RELN (5649): reelin [K06249; EC 3.4.21.-]
- PTK2 (5747): protein tyrosine kinase 2 [K05725; EC 2.7.10.2]
- PXN (5829): paxillin [K05760]
- RAC1 (5879): Rac family small GTPase 1 [K04392]
- RAC2 (5880): Rac family small GTPase 2 [K07860]
- RAC3 (5881): Rac family small GTPase 3 [K07861]
- CCND1 (595): cyclin D1 [K04503]
- ACTB (60): actin beta [K05692]
- TNN (63923): tenascin N [K06252]
- PARVG (64098): parvin gamma [K06275]
- SPP1 (6696): secreted phosphoprotein 1 [K06250]
- SRC (6714): SRC proto-oncogene, non-receptor tyrosine kinase [K05704; EC 2.7.10.2]
- TGFB1 (7040): transforming growth factor beta 1 [K13375]
- THBS1 (7057): thrombospondin 1 [K16857]
- THBS2 (7058): thrombospondin 2 [K04659]
- THBS3 (7059): thrombospondin 3 [K04659]
- THBS4 (7060): thrombospondin 4 [K04659]
- TLN1 (7094): talin 1 [K06271]
- ACTG1 (71): actin gamma 1 [K05692]
- TNR (7143): tenascin R [K06252]
- TNXB (7148): tenascin XB [K06252]
- C3 (718): complement C3 [K03990]
- VCAM1 (7412): vascular cell adhesion molecule 1 [K06527]
- VCL (7414): vinculin [K05700]
- VEGFA (7422): vascular endothelial growth factor A [K05448]
- VEGFB (7423): vascular endothelial growth factor B [K16858]
- VEGFC (7424): vascular endothelial growth factor C [K05449]
- VTN (7448): vitronectin [K06251]
- VWF (7450): von Willebrand factor [K03900]
- FRAS1 (80144): Fraser extracellular matrix complex subunit 1 [K23379]
- PDGFD (80310): platelet derived growth factor D [K05450]
- ACTN4 (81): actinin alpha 4 [K05699]
- MADCAM1 (8174): mucosal vascular addressin cell adhesion molecule 1 [K06779]
- TLN2 (83660): talin 2 [K06271]
- FERMT3 (83706): FERM domain containing kindlin 3 [K17084]
- NCK2 (8440): NCK adaptor protein 2 [K19862]
- PIK3R3 (8503): phosphoinositide-3-kinase regulatory subunit 3 [K02649]
- ITGA10 (8515): integrin subunit alpha 10 [K06586]
- ITGA8 (8516): integrin subunit alpha 8 [K06584]
- ACTN1 (87): actinin alpha 1 [K05699]
- CCND2 (894): cyclin D2 [K10151]
- CCND3 (896): cyclin D3 [K10152]
- ARHGEF6 (9459): Rac/Cdc42 guanine nucleotide exchange factor 6 [K05729]
- CDC42 (998): cell division cycle 42 [K04393]
- CDH1 (999): cadherin 1 [K05689]

This pathway is Integrin signaling - Homo sapiens (human).
KEGG pathway hsa04518
